# zgc:91985, zgc:91985 (Danio rerio)

Lipid-related gene in the LIPID MAPS Proteome Database (LMP011836). Gene ID 445105. UniProt Q6DBU8.

Synonyms: liph; wu:fb08f08
Alternate names: lipase member H; fb08f08
EC Number: 3.1.1.-
Function: Hydrolyzes specifically phosphatidic acid (PA) to produce lysophosphatidic acid (LPA). {ECO:0000250}.
Similarity: Belongs to the AB hydrolase superfamily. Lipase family. {ECO:0000305}.
Subcellular Location: Secreted. Membrane {ECO:0000250}; Peripheral membrane protein {ECO:0000250}.
GO function: hydrolase activity (IEA)
GO process: lipid catabolic process (IEA)
GO component: extracellular region (IEA); membrane (IEA)
Domains: Alpha/Beta hydrolase fold; Lipase, N-terminal; Lipoprotein_lipase_LIPH; Triacylglycerol lipase family